Pathway figure: Sialic acid metabolic pathway
Paper: Sialic Acid Metabolism: A Key Player in Breast Cancer Metastasis Revealed by Metabolomics. Shao Thing Teoh, et al. Front Oncol. 2018;8:174. PMC5985449, F2
Automatic matches of the figure's words to Homo sapiens gene names (unchecked): GNE, NANS, NANP, CMAS
Automatic matches of the figure's words to Mus musculus gene names (unchecked): Gne, Nans, Nanp, Cmas

Caption: Sialic acid metabolic pathway. Sialic acid biosynthesis begins from uridine diphosphate (UDP)-N-acetylglucosamine, which is produced via the hexosamine pathway. GNE catalyzes the first committed step in sialic acid biosynthesis. Sialic acid is activated by coupling to cytidine monophosphate (CMP) via the action of CMAS, which produces CMP-sialic acid. CMP-sialic acid is used by sialyltransferases for sialylation of glycoproteins, which are then exported to the cell surface.
